MNXR112192: Sulfur dioxygenase

Reaction: sulfur (MNXM1107418) + glutathione (MNXM490899) = S-sulfanylglutathione (MNXM2032)
Mass and charge balanced.
EC numbers: 1.13.11.18 (persulfide dioxygenase)

The same reaction in each source database:
- MetaCyc RXN-8174: glutathione + intracellular S0 => S-sulfanylglutathione
- MetaCyc SULFUR-DIOXYGENASE-RXN (Sulfur dioxygenase): sulfur(0) + glutathione => S-sulfanylglutathione
- ModelSEED rxn15776 (R08677): GSH + S = S-Sulfanylglutathione
- ModelSEED rxn24663 (RXN-8174.c): GSH + Intracellular-Sulfur = S-Sulfanylglutathione
